Reaction catalysed:
- a carotenoid psi-end derivative = a carotenoid beta-end derivative
Rhea reactions: all-trans-lycopene = gamma-carotene (RHEA:32219); gamma-carotene = all-trans-beta-carotene (RHEA:32239); a carotenoid psi-end derivative = a carotenoid beta-end derivative (RHEA:55620); all-trans-neurosporene = beta-zeacarotene (RHEA:67976)
Cofactors recorded on its proteins: FAD (5), NADPH (1)
Pathways recorded on its proteins:
- Carotenoid biosynthesis; beta-carotene biosynthesis (31)
- Carotenoid biosynthesis; phytoene biosynthesis; all-trans-phytoene from geranylgeranyl diphosphate (19)
- Carotenoid biosynthesis; beta-zeacarotene biosynthesis (7)
- Carotenoid biosynthesis; astaxanthin biosynthesis (1)
- Carotenoid biosynthesis; neoxanthin biosynthesis (1)

Swiss-Prot proteins (32 in 31 organisms):
- Arabidopsis thaliana (Mouse-ear cress): LCY1 (Q38933)
- Aspergillus niger (strain ATCC MYA-4892 / CBS 513.88 / FGSC A1513): An07g00800 (A2QM49)
- Aspergillus oryzae (strain ATCC 42149 / RIB 40) (Yellow koji mold): AO090020000159 (Q2U4X9)
- Blakeslea trispora (Choanephora trispora): carRA (Q67GH9)
- Capsicum annuum (Capsicum pepper): LCY1 (Q43415)
- Colletotrichum graminicola (strain M1.001 / M2 / FGSC 10212) (Maize anthracnose fungus) (Glomerella graminicola): GLRG_02475 (E3Q717)
- Fusarium fujikuroi (Bakanae and foot rot disease fungus) (Gibberella fujikuroi): carRA (Q8X0Z1)
- Gibberella fujikuroi (strain CBS 195.34 / IMI 58289 / NRRL A-6831) (Bakanae and foot rot disease fungus) (Fusarium fujikuroi): carRA (S0EQ07)
- Halobacterium salinarum (strain ATCC 29341 / DSM 671 / R1): crtY (B0R753)
- Halobacterium salinarum (strain ATCC 700922 / JCM 11081 / NRC-1) (Halobacterium halobium): crtY (Q9HNE5)
- Leptosphaeria maculans (strain JN3 / isolate v23.1.3 / race Av1-4-5-6-7-8) (Blackleg fungus) (Phoma lingam): Lema_P114090.1 (E4ZUB5)
- Mucor circinelloides f. lusitanicus (Mucor racemosus var. lusitanicus): CARRP (Q9UUQ6)
- Mycosarcoma maydis (Corn smut fungus) (Ustilago maydis): UMAG_06287 (Q4P0S6)
- Nannizzia gypsea (strain ATCC MYA-4604 / CBS 118893) (Arthroderma gypseum): MGYG_02096 (E4UPP6)
- Narcissus pseudonarcissus (Daffodil): LCY1 (Q40424)
- Neurospora crassa (strain ATCC 24698 / 74-OR23-1A / CBS 708.71 / DSM 1257 / FGSC 987): al-2 (P37295)
- Nicotiana tabacum (Common tobacco): LCY1 (Q43578)
- Oncidium hybrid cultivar (Orchid): LCY-B (D9IL23)
- Pantoea ananas (Erwinia uredovora): crtY (P21687)
- Paracoccus sp. (strain N81106 / MBIC 01143) (Agrobacterium aurantiacum): crtY (P54974)
- Parastagonospora nodorum (strain SN15 / ATCC MYA-4574 / FGSC 10173) (Glume blotch fungus) (Phaeosphaeria nodorum): SNOG_00339 (Q0V6M5)
- Phaffia rhodozyma (Yeast) (Xanthophyllomyces dendrorhous): crtYB (Q7Z859)
- Phycomyces blakesleeanus (strain ATCC 8743b / DSM 1359 / FGSC 10004 / NBRC 33097 / NRRL 1555): carRA (Q9P854)
- Podospora anserina (strain S / ATCC MYA-4624 / DSM 980 / FGSC 10383) (Pleurage anserina): Pa_1_15240 (B2ATB0)
- Pseudescherichia vulneris (Escherichia vulneris): crtY (Q01331)
- Pyrenophora tritici-repentis (strain Pt-1C-BFP) (Wheat tan spot fungus) (Drechslera tritici-repentis): PTRG_07366 (B2WAQ3)
- Solanum lycopersicum (Tomato) (Lycopersicon esculentum): LCY1 (Q43503), NSY (K4C9E2)
- Sordaria macrospora (strain ATCC MYA-333 / DSM 997 / K(L3346) / K-hell): SMAC_01277 (D1Z4K7)
- Sporisorium reilianum (strain SRZ2) (Maize head smut fungus): sr13176 (E6ZZ11)
- Synechococcus elongatus (strain ATCC 33912 / PCC 7942 / FACHB-805) (Anacystis nidulans R2): crtL (Q55276)
- Trichophyton verrucosum (strain HKI 0517): TRV_03236 (D4D802)

This is EC 5.5.1.19, lycopene beta-cyclase.
Class: Isomerases (EC 5.-.-.-) > Intramolecular lyases (EC 5.5.-.-) > Intramolecular lyases (EC 5.5.1.-)
Comments:
- Lycopene has a psi-end group at both ends.
- When acting on one end, this enzyme forms gamma-carotene.
- When acting on both ends it forms beta-carotene.
- It also acts on neurosporene to give beta-zeacarotene.
- Formerly EC 5.5.1.n2.
